Exocyst complex
Organism: Rattus norvegicus
Source: CORUM 5.0

Subunits:
- Exoc1
- Exoc2
- Exoc3
- Exoc4
- Exoc5
- Exoc6
- Exoc7
- Exoc8